DCC: innate immunity interactions
Curated in InnateDB. Organism: Homo sapiens.

DCC interacts with CREB1 (physical association; DCC dna). chromatin immunoprecipitation array, lymphocyte, chronic myeloid leukemia cell line, PMID 18160048
DCC interacts with LYL1 (physical association; DCC dna). chromatin immunoprecipitation array, lymphocyte, chronic myeloid leukemia cell line, PMID 18160048